MNXR162534: 3 hydroxyacyl Coa dehydratase R 3 hydroxy 4Z decenyl CoA

Reaction: 3 Hydroxy 4Z decenoyl CoA = 2 trans 4 cis decadienoyl CoA + H2O
Not balanced or not checked.
Compounds:
- 3 Hydroxy 4Z decenoyl CoA (MNXM1092429; biggM:R3hdec4coa)
- 2 trans 4 cis decadienoyl CoA (MNXM1092831; biggM:dec4_2_coa)
- H2O (WATER; mnx:WATER), H2O, charge 0, SMILES [H]O[H]

The same reaction in each source database:
- BiGG RECOAH26 (3 hydroxyacyl Coa dehydratase R 3 hydroxy 4Z decenyl CoA): H2O H2O + 2 trans 4 cis decadienoyl CoA = 3 Hydroxy 4Z decenoyl CoA
